# PTMS (parathymosin)

Organism: Homo sapiens
Source: CollecTRI2
Regulator class: candidate transcription cofactor
Content: signed links from curated resources and from text mining of abstracts (ExTRI2); counts in brackets are statements of an increase or a decrease

Activated targets (1):
- NR3C1 (nuclear receptor subfamily 3 group C member 1): SIGNOR (2 up, 0 down); PMID 16150697

Targets with no sign in the literature, given a positive sign by the database's default rules (3):
- PRL (prolactin): ExTRI2; PMID 8603589
- XDH (xanthine dehydrogenase): ExTRI2; PMID 11476893
- CRIP1 (cysteine rich protein 1): ExTRI2; PMID 8433234
